# The Campylobacter jejuni Major Outer Membrane Porin (MomP) Family (TC 1.B.31)

Transporter Classification Database family. Class 1: Channels/Pores; subclass 1.B: β-Barrel Porins. Superfamily: Outer Membrane Pore-forming Protein I (OMPP-I) Superfamily. 8 transport systems.

1.B.31.1.1  The major MomP or PorA porin can exist as functional monomers and trimers; both exhibit ion conduction activity as well as the same cationic selectivity and sensitivity to low voltage (et al. 2000; Bolla et al. 2004). It can transport polyarginine peptides (Dhanasekar et al. 2017). Nanobodies against MomP restrict Campylobacter colonization (Vanmarsenille et al. 2017). Healthy cats can carry C. jejuni of limited genetic diversity (Mohan and Habib 2019).
  Example: MomP of Campylobacter jejuni [Proteobacteria]
  Substrates: cation, peptide
  Protein: Q9ZAN1 - MomP - Campylobacter jejuni - 1 TMS - Cell outer membrane / Multi-pass membrane protein
  Pfam: PF05538

1.B.31.1.2  Putative porin
  Example: Putative porin of Wolinella succinogenes [ε-Proteobacteria]
  Substrates: molecule
  Protein: Q7MR22 - Putative uncharacterized protein - Wolinella succinogenes (strain ATCC 29543 / DSM 1740 / LMG 7466 / NCTC 11488 / FDC 602W) - 1 TMS

1.B.31.1.3  Putative porin
  Example: Putative porin of Helicobacter canadensis [ε-Proteobacteria]
  Substrates: molecule
  Protein: E4VH40 - Putative uncharacterized protein - Helicobacter canadensis MIT 98-5491 - 1 TMS

1.B.31.1.4  Putative porin
  Example: Putative porin of Arcobacter bulzleri [ε-Proteobacteria]
  Substrates: molecule
  Protein: E6L3Z4 - Pyruvate ferredoxin oxidoreductase, alpha subunit - Arcobacter butzleri JV22 - 1 TMS

1.B.31.1.5  Putative porin
  Example: Putative porin of Caminibacter mediatlanticus [ε-Probeobacteria]
  Substrates: molecule
  Protein: A6DDW9 - Putative uncharacterized protein - Caminibacter mediatlanticus TB-2 - 1 TMS

1.B.31.1.6  Putative porin of 392 aas
  Example: Putative porin of Campylobacter rectus [Proteobacteria]
  Substrates: molecule
  Protein: B9D0I1 - Major outer membrane protein - Campylobacter rectus RM3267 - 1 TMS

1.B.31.1.7  PorA1 of 425 aas
  Example: PorinA1 of Campylobacter lari [Proteobacteria]
  Substrates: molecule
  Protein: B9KFF7 - Major outer membrane protein - Campylobacter lari (strain RM2100 / D67 / ATCC BAA-1060) - 1 TMS

1.B.31.1.8  Putative porin of 402 aas.
  Substrates: molecule